Equation: alpha-D-Man-(1->2)-alpha-D-Man-(1->2)-[alpha-D-Man-(1->3)-alpha-D-Man-(1->3)-alpha-D-Man-(1->2)-alpha-D-Man-(1->2)](n)-alpha-D-Man-(1->3)-alpha-D-Man-(1->3)-alpha-D-Man-(1->3)-alpha-D-GlcNAc-di-trans,octa-cis-undecaprenyl diphosphate + 2 GDP-alpha-D-mannose = [alpha-D-Man-(1->3)-alpha-D-Man-(1->3)-alpha-D-Man-(1->2)-alpha-D-Man-(1->2)](n+1)-alpha-D-Man-(1->3)-alpha-D-Man-(1->3)-alpha-D-Man-(1->3)-alpha-D-GlcNAc-di-trans,octa-cis-undecaprenyl diphosphate + 2 GDP + 2 H(+)
Left side:
- alpha-D-Man-(1->2)-alpha-D-Man-(1->2)-[alpha-D-Man-(1->3)-alpha-D-Man-(1->3)-alpha-D-Man-(1->2)-alpha-D-Man-(1->2)](n)-alpha-D-Man-(1->3)-alpha-D-Man-(1->3)-alpha-D-Man-(1->3)-alpha-D-GlcNAc-di-trans,octa-cis-undecaprenyl diphosphate: POLYMER:9558; formula C93H153NO37P2(C24H40O20)n, charge (-2)(0)n; polymer of CHEBI:74010
- 2 x GDP-alpha-D-mannose [GDP-α-D-mannose(2−)]: CHEBI:57527; formula C16H23N5O16P2, charge -2; SMILES Nc1nc2c(ncn2[C@@H]2O[C@H](COP(=O)([O-])OP(=O)([O-])O[C@H]3O[C@H](CO)[C@@H](O)[C@H](O)[C@@H]3O)[C@@H](O)[C@H]2O)c(=O)[nH]1
Right side:
- [alpha-D-Man-(1->3)-alpha-D-Man-(1->3)-alpha-D-Man-(1->2)-alpha-D-Man-(1->2)](n+1)-alpha-D-Man-(1->3)-alpha-D-Man-(1->3)-alpha-D-Man-(1->3)-alpha-D-GlcNAc-di-trans,octa-cis-undecaprenyl diphosphate: POLYMER:14055; formula C81H133NO27P2(C24H40O20)n+1, charge (-2)(0)n+1; polymer of CHEBI:138439
- 2 x GDP [GDP(3−)]: CHEBI:58189; formula C10H12N5O11P2, charge -3; SMILES Nc1nc2c(ncn2[C@@H]2O[C@H](COP(=O)([O-])OP(=O)([O-])[O-])[C@@H](O)[C@H]2O)c(=O)[nH]1
- 2 x H(+) [hydron]: CHEBI:15378; formula H, charge 1; SMILES [H+]
Status: approved, chemically balanced.

Enzymes curated in Swiss-Prot (2 proteins, 1 organisms):
- Escherichia coli: wbdA (M4QN28; physiological direction left-to-right; experimental; PMID:22875852, PMID:22989876, PMID:25422321); wbdA (Q47593; physiological direction left-to-right; by similarity)

Literature: PMID:25422321, PMID:22989876, PMID:22875852

Enzyme classification: EC 2.4.1.371, polymannosyl GlcNAc-diphospho-ditrans,octacis-undecaprenol 2,3-alpha-mannosylpolymerase
Rhea entry RHEA:54980.
